Illustration of pathway signalling where phosphorylation signalling PTMs have been sequenced and annotated in melanoma tumours from patients
Clinical protein science in translational medicine targeting malignant melanoma. Jeovanis Gil, et al. Cell Biol Toxicol. 2019;35(4):293-332. PMC6757020, Fig. 10

Automatic matches of the figure's words to Homo sapiens gene names (unchecked): PDK1, CDK4, MTOR, BCL2, MITF, PAX3, SOX10, CDKN2A, MC1R
